# cilia- and flagella-associated protein 52
KEGG ortholog K24728
Symbol: CFAP52, WDR16

## Diseases
- Heterotaxy (H00632)

## Functional classification
- KEGG Orthology (KO) > Brite Hierarchies > Protein families: signaling and cellular processes > Cilium and associated proteins
- Cilium and associated proteins > Motile cilia and associated proteins > Other motile cilia associated proteins

## Genes in model organisms
- Homo sapiens (human): CFAP52
- Mus musculus (house mouse): Cfap52
- Drosophila melanogaster (fruit fly): CG10064
- Rattus norvegicus (rat): Cfap52
- Danio rerio (zebrafish): cfap52

## References
- Silva FP et al. WDRPUH, a novel WD-repeat-containing protein, is highly expressed in human hepatocellular carcinoma and involved in cell proliferation. Neoplasia 7:348-55 (2005) doi:10.1593/neo.04544
